CAMKMT (calmodulin-lysine N-methyltransferase)
Signalling relations curated in SPIKE. Organism: Homo sapiens.

- Upstream: CREB1 activates (+) CAMKMT by transcription regulation. CREB1 TF target genes [Sherman 2010, PMID 20864035]